Pathway figure: Converging inflammatory pathways regulating secretase activity in AD
Paper: Neuroinflammation and Secretase Regulation in Alzheimer’s Disease: From Molecular Cross-Talk to Multi-Target Therapeutics. Giovanni Luca Cipriano, et al. Int J Mol Sci. 2026 Jun;27(11). PMC13256788, F2
Automatic matches of the figure's words to Homo sapiens gene names (unchecked): STAT3, CEBPB, BACE1, APP, EBP, IFITM3, ADAM10

Caption: Converging inflammatory pathways regulating secretase activity in AD. (A) Pro-inflammatory cytokines (IL-6, TNF-alpha) induce STAT3 phosphorylation and nuclear translocation, driving beta-secretase (red hexagon) transcriptional upregulation via direct promoter binding. (B) Amyloid-beta oligomers and IL-6 synergistically activate CEBP-beta in glial cells, promoting delta-secretase (purple triangle) expression that cleaves both APP (N373/N585) and Tau (N255/N368). (C) IFITM3, induced by innate immune signalling, physically associates with the gamma-secretase complex (blue circle) to allosterically enhance its activity toward APP-CTF, increasing Amyloid-beta 42 production. (D) Neuroinflammation elevates miR-140-3p and miR-122-5p, which post-transcriptionally suppress alpha-secretase (green square) by binding its 3-prime UTR, reducing sAPP-alpha generation and shifting APP processing toward the amyloidogenic pathway. Distinct geometric shapes differentiate secretase classes; red arrows indicate pathological upregulation
